RHEA:70051: 2-oxoadipate + L-kynurenine = 4-(2-aminophenyl)-2,4-dioxobutanoate + L-2-aminoadipate

Participants:
- 2-oxoadipate [2-oxoadipate(2−)]: CHEBI:57499; formula C6H6O5, charge -2; SMILES O=C([O-])CCCC(=O)C(=O)[O-]
- L-kynurenine [L-kynurenine zwitterion]: CHEBI:57959; formula C10H12N2O3, charge 0; SMILES Nc1ccccc1C(=O)C[C@H]([NH3+])C(=O)[O-]
- 4-(2-aminophenyl)-2,4-dioxobutanoate: CHEBI:58147; formula C10H8NO4, charge -1; SMILES Nc1ccccc1C(=O)CC(=O)C(=O)[O-]
- L-2-aminoadipate [L-2-aminoadipate(1−)]: CHEBI:58672; formula C6H10NO4, charge -1; SMILES [NH3+][C@@H](CCCC(=O)[O-])C(=O)[O-]
Reaction SMILES (left to right): O=C([O-])CCCC(=O)C(=O)[O-].NC1=CC=CC=C1C(=O)C[C@H]([NH3+])C(=O)[O-]>>NC1=C(C(=O)CC(=O)C(=O)[O-])C=CC=C1.[NH3+][C@@H](CCCC(=O)[O-])C(=O)[O-]
Status: approved, chemically balanced.
Comment: RHEA:70051 part of RHEA:70047

Enzymes curated in Swiss-Prot (1 proteins, 1 organisms):
- Rattus norvegicus (Rat): Aadat, Kynurenine/alpha-aminoadipate aminotransferase, mitochondrial (Q64602; physiological direction left-to-right; experimental; PMID:7493966)

Literature: PMID:7493966
